Tetrachlorodibenzodioxin (part 18 of 41)
Mus musculus, Comparative Toxicogenomics Database, MeSH D013749

- [Tetrachlorodibenzodioxin co-treated with Ethinyl Estradiol] results in increased expression of CDKN1A mRNA (PMID 17942748)
- 2-methyl-2H-pyrazole-3-carboxylic acid (2-methyl-4-o-tolylazophenyl)amide inhibits the reaction [Tetrachlorodibenzodioxin results in increased expression of CDKN1B protein] (PMID 24013123)
- 3'-methoxy-4'-nitroflavone inhibits the reaction [Tetrachlorodibenzodioxin results in increased expression of CDKN1B protein] (PMID 24013123)
- CDKN1B protein affects the susceptibility to Tetrachlorodibenzodioxin (PMID 20805476)
- [Tetrachlorodibenzodioxin co-treated with EGF protein] results in increased expression of CDKN1B protein (PMID 20486776)
- [Tetrachlorodibenzodioxin co-treated with IGF1 protein] results in increased expression of CDKN1B protein (PMID 20486776)
- [Tetrachlorodibenzodioxin co-treated with SHH protein] results in increased expression of CDKN1B protein (PMID 20486776)
- Tetrachlorodibenzodioxin inhibits the reaction [Lipopolysaccharides affects the expression of CDKN1B protein] (PMID 12883080)
- Tetrachlorodibenzodioxin inhibits the reaction [Lipopolysaccharides results in increased expression of CDKN1B mRNA] (PMID 12883080)
- Tetrachlorodibenzodioxin inhibits the reaction [Lipopolysaccharides results in increased expression of CDKN1B protein alternative form] (PMID 12883080)
- [TIPARP gene mutant form results in increased susceptibility to Tetrachlorodibenzodioxin] which results in increased expression of CDKN1B mRNA (PMID 25975270)
- [Tetrachlorodibenzodioxin co-treated with 4-(N-methyl-N-nitrosamino)-1-(3-pyridyl)-1-butanone] results in decreased expression of CDKN2A mRNA (PMID 21167638)
- [Tetrachlorodibenzodioxin co-treated with 4-(N-methyl-N-nitrosamino)-1-(3-pyridyl)-1-butanone] results in decreased expression of CDKN2A protein (PMID 21167638)
- [TIPARP gene mutant form results in increased susceptibility to Tetrachlorodibenzodioxin] which results in decreased expression of CDKN2AIPNL mRNA (PMID 25975270)
- [Tetrachlorodibenzodioxin co-treated with Ethinyl Estradiol] results in increased expression of CDKN3 mRNA (PMID 17942748)
- [Tetrachlorodibenzodioxin co-treated with EGF protein] inhibits the reaction [[Dexamethasone co-treated with Rosiglitazone co-treated with 1-Methyl-3-isobutylxanthine co-treated with INS1 protein] results in increased expression of CDO1 mRNA] (PMID 16054899)
- [Tetrachlorodibenzodioxin co-treated with EGF protein] results in decreased expression of CDO1 mRNA (PMID 16054899)
- Tetrachlorodibenzodioxin inhibits the reaction [[Dexamethasone co-treated with Rosiglitazone co-treated with 1-Methyl-3-isobutylxanthine co-treated with INS1 protein] results in increased expression of CDO1 mRNA] (PMID 16054899)
- [Tetrachlorodibenzodioxin co-treated with Ethinyl Estradiol] results in increased expression of CDR2 mRNA (PMID 17942748)
- [Tetrachlorodibenzodioxin co-treated with Ethinyl Estradiol] results in increased expression of CDS1 mRNA (PMID 17942748)
- [Tetrachlorodibenzodioxin co-treated with Ethinyl Estradiol] results in increased expression of CDT1 mRNA (PMID 17942748)
- [Tetrachlorodibenzodioxin co-treated with Ethinyl Estradiol] results in increased expression of CDV3 mRNA (PMID 17942748)
- [Tetrachlorodibenzodioxin co-treated with Ethinyl Estradiol] results in increased expression of CDYL mRNA (PMID 17942748)
- [Tetrachlorodibenzodioxin co-treated with Ethinyl Estradiol] results in increased expression of CEACAM10 mRNA (PMID 17942748)
- 2-(2-amino-3-methoxyphenyl)-4H-1-benzopyran-4-one inhibits the reaction [Tetrachlorodibenzodioxin results in decreased expression of CEBPA protein] (PMID 12758056)
- CEBPA protein inhibits the reaction [Tetrachlorodibenzodioxin results in decreased expression of SLC2A4 mRNA] (PMID 16615095)
- Colforsin inhibits the reaction [Tetrachlorodibenzodioxin results in increased expression of CEBPA mRNA] (PMID 17407152)
- N-(2-(4-bromocinnamylamino)ethyl)-5-isoquinolinesulfonamide inhibits the reaction [Tetrachlorodibenzodioxin results in increased expression of CEBPA mRNA] (PMID 17407152)
- SRC protein promotes the reaction [Tetrachlorodibenzodioxin results in decreased expression of CEBPA mRNA] (PMID 14708085)
- [Tetrachlorodibenzodioxin co-treated with EGF protein] inhibits the reaction [[Dexamethasone co-treated with Rosiglitazone co-treated with 1-Methyl-3-isobutylxanthine co-treated with INS1 protein] results in increased expression of CEBPA mRNA] (PMID 16054899)
- [Tetrachlorodibenzodioxin co-treated with EGF protein] results in decreased expression of CEBPA mRNA (PMID 16054899)
- Tetrachlorodibenzodioxin inhibits the reaction [CEBPA protein binds to SLC2A4 promoter] (PMID 16615095)
- Tetrachlorodibenzodioxin inhibits the reaction [[Dexamethasone co-treated with Rosiglitazone co-treated with 1-Methyl-3-isobutylxanthine co-treated with INS1 protein] results in increased expression of CEBPA mRNA] (PMID 16054899)
- Tetrachlorodibenzodioxin inhibits the reaction [EGF protein results in increased expression of CEBPA mRNA] (PMID 15667827)
- 2-(2-amino-3-methoxyphenyl)-4H-1-benzopyran-4-one inhibits the reaction [Tetrachlorodibenzodioxin results in decreased expression of CEBPB protein] (PMID 12758056)
- CEBPB protein inhibits the reaction [Tetrachlorodibenzodioxin results in decreased expression of SLC2A4 mRNA] (PMID 16615095)
- CEBPB protein results in increased susceptibility to Tetrachlorodibenzodioxin (PMID 11979424)
- CREB1 protein promotes the reaction [Tetrachlorodibenzodioxin results in increased expression of CEBPB mRNA] (PMID 14684744)
- N-(2-(4-bromocinnamylamino)ethyl)-5-isoquinolinesulfonamide inhibits the reaction [Tetrachlorodibenzodioxin results in increased expression of CEBPB mRNA] (PMID 14684744)
- [NFE2L2 gene mutant form results in increased susceptibility to Tetrachlorodibenzodioxin] which results in increased expression of CEBPB mRNA (PMID 21846477)
- SRC protein promotes the reaction [Tetrachlorodibenzodioxin results in decreased expression of CEBPB mRNA] (PMID 14708085)
- SRC protein promotes the reaction [Tetrachlorodibenzodioxin results in increased activity of CEBPB protein] (PMID 14505802)
- SRC protein promotes the reaction [Tetrachlorodibenzodioxin results in increased expression of CEBPB mRNA] (PMID 14505802)
- [Tetrachlorodibenzodioxin co-treated with 2,4,5,2',4',5'-hexachlorobiphenyl co-treated with Diethylhexyl Phthalate co-treated with bisphenol A] results in increased expression of CEBPB mRNA (PMID 28433925)
- [Tetrachlorodibenzodioxin co-treated with Ethinyl Estradiol] results in increased expression of CEBPB mRNA (PMID 17942748)
- Tetrachlorodibenzodioxin promotes the reaction [CEBPB protein binds to SLC2A4 promoter] (PMID 16615095)
- Tetrachlorodibenzodioxin promotes the reaction [CREB1 protein binds to CEBPB promoter] (PMID 14684744)
- Tetrachlorodibenzodioxin results in increased expression of and results in increased activity of CEBPB protein (PMID 14684744)
- TGFA gene mutant form inhibits the reaction [Tetrachlorodibenzodioxin results in increased expression of CEBPB mRNA] (PMID 16906519)
- CEBPD protein inhibits the reaction [Tetrachlorodibenzodioxin results in decreased expression of SLC2A4 mRNA] (PMID 16615095)
- SRC protein promotes the reaction [Tetrachlorodibenzodioxin results in increased activity of CEBPD protein] (PMID 14505802)
- SRC protein promotes the reaction [Tetrachlorodibenzodioxin results in increased expression of CEBPD mRNA] (PMID 14505802)
- Tetrachlorodibenzodioxin inhibits the reaction [EGF protein results in increased expression of CEBPD mRNA] (PMID 15667827)
- [Tetrachlorodibenzodioxin co-treated with Ethinyl Estradiol] results in increased expression of CEBPZ mRNA (PMID 17942748)
- [Tetrachlorodibenzodioxin co-treated with Ethinyl Estradiol] results in increased expression of CELA2A mRNA (PMID 17942748)
- [Tetrachlorodibenzodioxin co-treated with EGF protein] inhibits the reaction [[Dexamethasone co-treated with Rosiglitazone co-treated with 1-Methyl-3-isobutylxanthine co-treated with INS1 protein] results in increased expression of CELF2 mRNA] (PMID 16054899)
- [Tetrachlorodibenzodioxin co-treated with EGF protein] results in decreased expression of CELF2 mRNA (PMID 16054899)
- [Tetrachlorodibenzodioxin co-treated with Ethinyl Estradiol] results in increased expression of CELF2 mRNA (PMID 17942748)
- Tetrachlorodibenzodioxin inhibits the reaction [[Dexamethasone co-treated with Rosiglitazone co-treated with 1-Methyl-3-isobutylxanthine co-treated with INS1 protein] results in increased expression of CELF2 mRNA] (PMID 16054899)
- [Tetrachlorodibenzodioxin co-treated with Ethinyl Estradiol] results in increased expression of CELSR1 mRNA (PMID 17942748)
- [Tetrachlorodibenzodioxin co-treated with Ethinyl Estradiol] results in increased expression of CELSR2 mRNA (PMID 17942748)
- [Tetrachlorodibenzodioxin co-treated with Ethinyl Estradiol] results in increased expression of CELSR3 mRNA (PMID 17942748)
- [Tetrachlorodibenzodioxin co-treated with Ethinyl Estradiol] results in increased expression of CENPA mRNA (PMID 17942748)
- [Tetrachlorodibenzodioxin co-treated with Ethinyl Estradiol] results in increased expression of CENPU mRNA (PMID 17942748)
- [Tetrachlorodibenzodioxin co-treated with Ethinyl Estradiol] results in decreased expression of CENPX mRNA (PMID 17942748)
- [Tetrachlorodibenzodioxin co-treated with Ethinyl Estradiol] results in increased expression of CENTD2 mRNA (PMID 17942748)
- [Tetrachlorodibenzodioxin co-treated with Ethinyl Estradiol] results in increased expression of CES1E mRNA (PMID 17942748)
- [Tetrachlorodibenzodioxin co-treated with Ethinyl Estradiol] results in decreased expression of CES2A mRNA (PMID 17942748)
- [Tetrachlorodibenzodioxin co-treated with 2,4,5,2',4',5'-hexachlorobiphenyl co-treated with Diethylhexyl Phthalate co-treated with bisphenol A] results in decreased expression of CES2E mRNA (PMID 28433925)
- [Tetrachlorodibenzodioxin co-treated with Ethinyl Estradiol] results in increased expression of CETN3 mRNA (PMID 17942748)
- [Tetrachlorodibenzodioxin co-treated with Ethinyl Estradiol] results in increased expression of CFB mRNA (PMID 17942748)
- [NFE2L2 gene mutant form results in increased susceptibility to Tetrachlorodibenzodioxin] which results in decreased expression of CFD mRNA (PMID 21846477)
- [Tetrachlorodibenzodioxin co-treated with Ethinyl Estradiol] results in decreased expression of CFD mRNA (PMID 17942748)
- [Tetrachlorodibenzodioxin co-treated with Ethinyl Estradiol] results in decreased expression of CFH mRNA (PMID 17942748)
- [Tetrachlorodibenzodioxin co-treated with Ethinyl Estradiol] results in increased expression of CFI mRNA (PMID 17942748)
- [Tetrachlorodibenzodioxin co-treated with Ethinyl Estradiol] results in increased expression of CFL2 mRNA (PMID 17942748)
- [TIPARP gene mutant form results in increased susceptibility to Tetrachlorodibenzodioxin] which results in decreased expression of CFLAR mRNA (PMID 25975270)
- [Tetrachlorodibenzodioxin co-treated with Ethinyl Estradiol] results in increased expression of CFTR mRNA (PMID 17942748)
- [Tetrachlorodibenzodioxin co-treated with Ethinyl Estradiol] results in increased expression of CGA mRNA (PMID 17942748)
- [TIPARP gene mutant form results in increased susceptibility to Tetrachlorodibenzodioxin] which results in decreased expression of CHAC1 mRNA (PMID 25975270)
- [Tetrachlorodibenzodioxin co-treated with Ethinyl Estradiol] results in increased expression of CHAD mRNA (PMID 17942748)
- [Tetrachlorodibenzodioxin co-treated with Ethinyl Estradiol] results in increased expression of CHCHD1 mRNA (PMID 17942748)
- [Tetrachlorodibenzodioxin co-treated with Ethinyl Estradiol] results in increased expression of CHCHD5 mRNA (PMID 17942748)
- [Tetrachlorodibenzodioxin co-treated with Ethinyl Estradiol] results in increased expression of CHCHD6 mRNA (PMID 17942748)
- [TIPARP gene mutant form results in increased susceptibility to Tetrachlorodibenzodioxin] which results in decreased expression of CHD7 mRNA (PMID 25975270)
- [TIPARP gene mutant form results in increased susceptibility to Tetrachlorodibenzodioxin] which results in increased expression of CHDH mRNA (PMID 25975270)
- [Tetrachlorodibenzodioxin co-treated with Ethinyl Estradiol] results in increased expression of CHEK1 mRNA (PMID 17942748)
- [Tetrachlorodibenzodioxin co-treated with Ethinyl Estradiol] results in increased expression of CHGB mRNA (PMID 17942748)
- [TIPARP gene mutant form results in increased susceptibility to Tetrachlorodibenzodioxin] which results in increased expression of CHKA mRNA (PMID 25975270)
- [Tetrachlorodibenzodioxin co-treated with Ethinyl Estradiol] results in increased expression of CHMP3 mRNA (PMID 17942748)
- [Tetrachlorodibenzodioxin co-treated with Ethinyl Estradiol] results in increased expression of CHN1 mRNA (PMID 17942748)
- [Tetrachlorodibenzodioxin affects the methylation of CHRNA9 intron] which results in decreased expression of CHRNA9 mRNA (PMID 33017471, 33017471)
- [Tetrachlorodibenzodioxin co-treated with Ethinyl Estradiol] results in increased expression of CHRNE mRNA (PMID 17942748)
- [Tetrachlorodibenzodioxin co-treated with Ethinyl Estradiol] results in increased expression of CHST1 mRNA (PMID 17942748)
- [Tetrachlorodibenzodioxin co-treated with Ethinyl Estradiol] results in increased expression of CHST10 mRNA (PMID 17942748)
- [TIPARP gene mutant form results in increased susceptibility to Tetrachlorodibenzodioxin] which results in decreased expression of CHST12 mRNA (PMID 25975270)
- [Tetrachlorodibenzodioxin co-treated with Ethinyl Estradiol] results in increased expression of CHTF18 mRNA (PMID 17942748)
- CHUK protein affects the reaction [Tetrachlorodibenzodioxin results in increased expression of CYP1A1 mRNA] (PMID 24519526)
- CHUK protein affects the reaction [Tetrachlorodibenzodioxin results in increased expression of NQO1 mRNA] (PMID 24519526)
- [Tetrachlorodibenzodioxin co-treated with Ethinyl Estradiol] results in increased expression of CHUK mRNA (PMID 17942748)
- Tetrachlorodibenzodioxin promotes the reaction [CHUK protein binds to CYP1A1 enhancer] (PMID 24519526)
- [Tetrachlorodibenzodioxin co-treated with Ethinyl Estradiol] results in increased expression of CIAO1 mRNA (PMID 17942748)
- [Tetrachlorodibenzodioxin co-treated with Ethinyl Estradiol] results in increased expression of CIAO3 mRNA (PMID 17942748)
- [Tetrachlorodibenzodioxin co-treated with 2,4,5,2',4',5'-hexachlorobiphenyl co-treated with Diethylhexyl Phthalate co-treated with bisphenol A] results in increased expression of CIART mRNA (PMID 28433925)
- [Tetrachlorodibenzodioxin co-treated with Ethinyl Estradiol] results in increased expression of CIB1 mRNA (PMID 17942748)
- [Tetrachlorodibenzodioxin co-treated with Ethinyl Estradiol] results in increased expression of CIDEA mRNA (PMID 17942748)
- [bisphenol A co-treated with Diethylhexyl Phthalate co-treated with Tetrachlorodibenzodioxin co-treated with 2,4,5,2',4',5'-hexachlorobiphenyl] results in increased expression of CIDEC mRNA (PMID 30722647)
- [Dietary Fats co-treated with Dietary Sucrose] promotes the reaction [[bisphenol A co-treated with Diethylhexyl Phthalate co-treated with Tetrachlorodibenzodioxin co-treated with 2,4,5,2',4',5'-hexachlorobiphenyl] results in increased expression of CIDEC mRNA] (PMID 30722647)
- [Tetrachlorodibenzodioxin co-treated with 2,4,5,2',4',5'-hexachlorobiphenyl co-treated with Diethylhexyl Phthalate co-treated with bisphenol A] results in increased expression of CIDEC mRNA (PMID 28433925)
- [Tetrachlorodibenzodioxin co-treated with Ethinyl Estradiol] results in decreased expression of CIRBP mRNA (PMID 17942748)
- [Tetrachlorodibenzodioxin co-treated with Ethinyl Estradiol] results in increased expression of CISH mRNA (PMID 17942748)
- [Tetrachlorodibenzodioxin co-treated with Ethinyl Estradiol] results in increased expression of CITED2 mRNA (PMID 17942748)
- [Tetrachlorodibenzodioxin co-treated with Ethinyl Estradiol] results in increased expression of CITED4 mRNA (PMID 17942748)
- [Tetrachlorodibenzodioxin co-treated with Ethinyl Estradiol] results in increased expression of CKB mRNA (PMID 17942748)
- [Tetrachlorodibenzodioxin co-treated with Ethinyl Estradiol] results in increased expression of CKM mRNA (PMID 17942748)
- [Tetrachlorodibenzodioxin co-treated with Ethinyl Estradiol] results in increased expression of CKMT1 mRNA (PMID 17942748)
- [Tetrachlorodibenzodioxin co-treated with Decitabine] results in increased expression of CKMT2 mRNA (PMID 15251184)
- [Tetrachlorodibenzodioxin co-treated with Ethinyl Estradiol] results in increased expression of CKS1B mRNA (PMID 17942748)
- [TIPARP gene mutant form results in increased susceptibility to Tetrachlorodibenzodioxin] which results in decreased expression of CKS1B mRNA (PMID 25975270)
- [Tetrachlorodibenzodioxin co-treated with Ethinyl Estradiol] results in increased expression of CKS2 mRNA (PMID 17942748)
- [TIPARP gene mutant form results in increased susceptibility to Tetrachlorodibenzodioxin] which results in decreased expression of CKS2 mRNA (PMID 25975270)
- [Tetrachlorodibenzodioxin co-treated with Decitabine] results in increased expression of CLCN2 mRNA (PMID 15251184)
- [Tetrachlorodibenzodioxin co-treated with Ethinyl Estradiol] results in increased expression of CLCN3 mRNA (PMID 17942748)
- [Tetrachlorodibenzodioxin affects the methylation of CLCN4 intron] which results in increased expression of CLCN4 mRNA (PMID 33017471, 33017471)
- [Tetrachlorodibenzodioxin co-treated with Ethinyl Estradiol] results in increased expression of CLCNKB mRNA (PMID 17942748)
- [TIPARP gene mutant form results in increased susceptibility to Tetrachlorodibenzodioxin] which results in increased expression of CLDN1 mRNA (PMID 25975270)
- [Tetrachlorodibenzodioxin co-treated with Ethinyl Estradiol] results in decreased expression of CLDN3 mRNA (PMID 17942748)
- [Tetrachlorodibenzodioxin co-treated with Ethinyl Estradiol] results in increased expression of CLDN4 mRNA (PMID 17942748)
- [Tetrachlorodibenzodioxin co-treated with Ethinyl Estradiol] results in increased expression of CLDN7 mRNA (PMID 17942748)
- [Tetrachlorodibenzodioxin co-treated with Ethinyl Estradiol] results in increased expression of CLEC11A mRNA (PMID 17942748)
- Tetrachlorodibenzodioxin inhibits the reaction [[Dexamethasone co-treated with Rosiglitazone co-treated with 1-Methyl-3-isobutylxanthine co-treated with INS1 protein] results in decreased expression of CLEC3B mRNA] (PMID 16054899)
- [Tetrachlorodibenzodioxin co-treated with Ethinyl Estradiol] results in increased expression of CLEC4A2 mRNA (PMID 17942748)
- [Tetrachlorodibenzodioxin co-treated with Ethinyl Estradiol] results in increased expression of CLEC4D mRNA (PMID 17942748)
- [Tetrachlorodibenzodioxin co-treated with Ethinyl Estradiol] results in increased expression of CLEC4F mRNA (PMID 17942748)
- [TIPARP gene mutant form results in increased susceptibility to Tetrachlorodibenzodioxin] which results in decreased expression of CLEC4G mRNA (PMID 25975270)
- 2,4,5,2',4',5'-hexachlorobiphenyl inhibits the reaction [Tetrachlorodibenzodioxin results in increased expression of CLEC7A mRNA] (PMID 21851831)
- [Tetrachlorodibenzodioxin co-treated with Ethinyl Estradiol] results in increased expression of CLIC1 mRNA (PMID 17942748)
- [Tetrachlorodibenzodioxin co-treated with Lipopolysaccharides] results in decreased methylation of CLIC6 gene (PMID 21212295)
- [Tetrachlorodibenzodioxin co-treated with Ethinyl Estradiol] results in increased expression of CLIP1 mRNA (PMID 17942748)
- [Tetrachlorodibenzodioxin co-treated with Ethinyl Estradiol] results in increased expression of CLK3 mRNA (PMID 17942748)
- [Tetrachlorodibenzodioxin co-treated with Ethinyl Estradiol] results in decreased expression of CLMN mRNA (PMID 17942748)
- [TIPARP gene mutant form results in increased susceptibility to Tetrachlorodibenzodioxin] which results in decreased expression of CLN8 mRNA (PMID 25975270)
- [Tetrachlorodibenzodioxin co-treated with Ethinyl Estradiol] results in increased expression of CLNS1A mRNA (PMID 17942748)
- [Tetrachlorodibenzodioxin co-treated with 2,4,5,2',4',5'-hexachlorobiphenyl co-treated with Diethylhexyl Phthalate co-treated with bisphenol A] results in decreased expression of CLOCK mRNA (PMID 28433925)
- [Tetrachlorodibenzodioxin co-treated with Ethinyl Estradiol] results in increased expression of CLOCK mRNA (PMID 17942748)
- [TIPARP gene mutant form results in increased susceptibility to Tetrachlorodibenzodioxin] which results in decreased expression of CLP1 mRNA (PMID 25975270)
- [Tetrachlorodibenzodioxin co-treated with Ethinyl Estradiol] results in increased expression of CLPP mRNA (PMID 17942748)
- [Tetrachlorodibenzodioxin co-treated with Lipopolysaccharides] results in decreased methylation of CLSTN2 gene (PMID 21212295)
- [Tetrachlorodibenzodioxin co-treated with Ethinyl Estradiol] results in increased expression of CLTA mRNA (PMID 17942748)
- [Tetrachlorodibenzodioxin co-treated with Lipopolysaccharides] results in decreased methylation of CLTB gene (PMID 21212295)
- [Tetrachlorodibenzodioxin co-treated with Ethinyl Estradiol] results in increased expression of CLTC mRNA (PMID 17942748)
- [Tetrachlorodibenzodioxin co-treated with Ethinyl Estradiol] results in increased expression of CMAS mRNA (PMID 17942748)
- [Tetrachlorodibenzodioxin co-treated with Ethinyl Estradiol] results in increased expression of CMKLR2 mRNA (PMID 17942748)
- [Tetrachlorodibenzodioxin co-treated with Ethinyl Estradiol] results in increased expression of CNGA2 mRNA (PMID 17942748)
- [Tetrachlorodibenzodioxin co-treated with Lipopolysaccharides] results in increased methylation of CNGA2 gene (PMID 21212295)
- [Tetrachlorodibenzodioxin co-treated with Ethinyl Estradiol] results in increased expression of CNIH2 mRNA (PMID 17942748)
- [Tetrachlorodibenzodioxin co-treated with Ethinyl Estradiol] results in increased expression of CNN1 mRNA (PMID 17942748)
- [Tetrachlorodibenzodioxin affects the methylation of CNNM2 intron] which results in decreased expression of CNNM2 mRNA (PMID 33017471, 33017471)
- [Tetrachlorodibenzodioxin co-treated with Ethinyl Estradiol] results in increased expression of CNNM2 mRNA (PMID 17942748)
- [TIPARP gene mutant form results in increased susceptibility to Tetrachlorodibenzodioxin] which results in increased expression of CNNM3 mRNA (PMID 25975270)
- [Tetrachlorodibenzodioxin co-treated with Ethinyl Estradiol] results in increased expression of CNOT4 mRNA (PMID 17942748)
- [Tetrachlorodibenzodioxin co-treated with Ethinyl Estradiol] results in increased expression of CNR2 mRNA (PMID 17942748)
- [Tetrachlorodibenzodioxin co-treated with Ethinyl Estradiol] results in increased expression of CNTNAP2 mRNA (PMID 17942748)
- [TIPARP gene mutant form results in increased susceptibility to Tetrachlorodibenzodioxin] which results in decreased expression of CNTRL mRNA (PMID 25975270)
- [TIPARP gene mutant form results in increased susceptibility to Tetrachlorodibenzodioxin] which results in decreased expression of COA4 mRNA (PMID 25975270)
- [TIPARP gene mutant form results in increased susceptibility to Tetrachlorodibenzodioxin] which results in decreased expression of COG3 mRNA (PMID 25975270)
- [TIPARP gene mutant form results in increased susceptibility to Tetrachlorodibenzodioxin] which results in decreased expression of COG6 mRNA (PMID 25975270)
- [Tetrachlorodibenzodioxin co-treated with Ethinyl Estradiol] results in increased expression of COG8 mRNA (PMID 17942748)
- [Tetrachlorodibenzodioxin co-treated with Ethinyl Estradiol] results in increased expression of COL11A1 mRNA (PMID 17942748)
- [Tetrachlorodibenzodioxin co-treated with Ethinyl Estradiol] results in increased expression of COL13A1 mRNA (PMID 17942748)
- [Tetrachlorodibenzodioxin co-treated with Ethinyl Estradiol] results in increased expression of COL15A1 mRNA (PMID 17942748)
- Tetrachlorodibenzodioxin inhibits the reaction [EGF protein results in increased expression of COL15A1 mRNA] (PMID 15667827)
- [TIPARP gene mutant form results in increased susceptibility to Tetrachlorodibenzodioxin] which results in increased expression of COL15A1 mRNA (PMID 25975270)
- [Tetrachlorodibenzodioxin co-treated with Ethinyl Estradiol] results in increased expression of COL18A1 mRNA (PMID 17942748)
- NFE2L2 gene mutant form promotes the reaction [Tetrachlorodibenzodioxin results in increased expression of COL1A1 mRNA] (PMID 21846477)
- [Tetrachlorodibenzodioxin co-treated with Ethinyl Estradiol] results in increased expression of COL1A1 mRNA (PMID 17942748)
- Tetrachlorodibenzodioxin promotes the reaction [Carbon Tetrachloride results in increased expression of COL1A1 mRNA] (PMID 27693115)
- [Tetrachlorodibenzodioxin co-treated with Ethinyl Estradiol] results in increased expression of COL1A2 mRNA (PMID 17942748)
- [Tetrachlorodibenzodioxin co-treated with Ethinyl Estradiol] results in increased expression of COL26A1 mRNA (PMID 17942748)
- [Tetrachlorodibenzodioxin co-treated with Ethinyl Estradiol] results in increased expression of COL2A1 mRNA (PMID 17942748)
- Tetrachlorodibenzodioxin inhibits the reaction [EGF protein results in increased expression of COL3A1 mRNA] (PMID 15667827)
- [Tetrachlorodibenzodioxin co-treated with Ethinyl Estradiol] results in increased expression of COL4A1 mRNA (PMID 17942748)
- [Tetrachlorodibenzodioxin co-treated with Ethinyl Estradiol] results in increased expression of COL4A2 mRNA (PMID 17942748)
- [Tetrachlorodibenzodioxin co-treated with Ethinyl Estradiol] results in increased expression of COL5A1 mRNA (PMID 17942748)
- [Tetrachlorodibenzodioxin co-treated with Ethinyl Estradiol] results in increased expression of COL5A2 mRNA (PMID 17942748)
- [Tetrachlorodibenzodioxin co-treated with Ethinyl Estradiol] results in increased expression of COL6A1 mRNA (PMID 17942748)
- [Tetrachlorodibenzodioxin co-treated with Ethinyl Estradiol] results in increased expression of COL6A2 mRNA (PMID 17942748)
- [Tetrachlorodibenzodioxin co-treated with Ethinyl Estradiol] results in increased expression of COL6A3 mRNA (PMID 17942748)
- Tetrachlorodibenzodioxin inhibits the reaction [[Dexamethasone co-treated with Rosiglitazone co-treated with 1-Methyl-3-isobutylxanthine co-treated with INS1 protein] results in increased expression of COL6A3 mRNA] (PMID 16054899)
- Tetrachlorodibenzodioxin inhibits the reaction [EGF protein results in increased expression of COL6A3 mRNA] (PMID 15667827)
- Tetrachlorodibenzodioxin promotes the reaction [tributyltin results in decreased expression of COL7A1 mRNA] (PMID 22749964)
- TIPARP gene mutant form promotes the reaction [Tetrachlorodibenzodioxin results in increased expression of COL9A2 mRNA] (PMID 34129049)
- [Tetrachlorodibenzodioxin co-treated with Ethinyl Estradiol] results in increased expression of COMMD1 mRNA (PMID 17942748)
- [Tetrachlorodibenzodioxin co-treated with Ethinyl Estradiol] results in increased expression of COMMD10 mRNA (PMID 17942748)
- [Tetrachlorodibenzodioxin co-treated with Ethinyl Estradiol] results in increased expression of COMMD2 mRNA (PMID 17942748)
- [Tetrachlorodibenzodioxin co-treated with Ethinyl Estradiol] results in increased expression of COMMD7 mRNA (PMID 17942748)
- [Tetrachlorodibenzodioxin co-treated with Ethinyl Estradiol] results in increased expression of COMMD9 mRNA (PMID 17942748)
- [Tetrachlorodibenzodioxin co-treated with Ethinyl Estradiol] results in increased expression of COMP mRNA (PMID 17942748)
- [Tetrachlorodibenzodioxin co-treated with Dietary Fats] results in decreased expression of COMT mRNA (PMID 20435547)
- [Tetrachlorodibenzodioxin co-treated with Ethinyl Estradiol] results in increased expression of COMT mRNA (PMID 17942748)
- [Tetrachlorodibenzodioxin co-treated with Ethinyl Estradiol] results in increased expression of COPB2 mRNA (PMID 17942748)
- [Tetrachlorodibenzodioxin co-treated with Ethinyl Estradiol] results in increased expression of COPE mRNA (PMID 17942748)
- [Tetrachlorodibenzodioxin co-treated with Ethinyl Estradiol] results in increased expression of COPG1 mRNA (PMID 17942748)
- [Tetrachlorodibenzodioxin co-treated with Ethinyl Estradiol] results in increased expression of COPS3 mRNA (PMID 17942748)
- [Tetrachlorodibenzodioxin co-treated with Ethinyl Estradiol] results in increased expression of COPS4 mRNA (PMID 17942748)
- [Tetrachlorodibenzodioxin co-treated with Ethinyl Estradiol] results in increased expression of COPS6 mRNA (PMID 17942748)
- [Tetrachlorodibenzodioxin co-treated with Ethinyl Estradiol] results in increased expression of COPZ1 mRNA (PMID 17942748)
- [Tetrachlorodibenzodioxin co-treated with Ethinyl Estradiol] results in increased expression of COQ7 mRNA (PMID 17942748)
- [Tetrachlorodibenzodioxin co-treated with Ethinyl Estradiol] results in increased expression of CORO1B mRNA (PMID 17942748)
- [Tetrachlorodibenzodioxin co-treated with Ethinyl Estradiol] results in increased expression of CORO2B mRNA (PMID 17942748)
- [Tetrachlorodibenzodioxin co-treated with Ethinyl Estradiol] results in increased expression of CORO7 mRNA (PMID 17942748)
- [Tetrachlorodibenzodioxin co-treated with Ethinyl Estradiol] results in increased expression of COX5A mRNA (PMID 17942748)
- [Tetrachlorodibenzodioxin co-treated with Ethinyl Estradiol] results in increased expression of COX5B mRNA (PMID 17942748)
- [Tetrachlorodibenzodioxin co-treated with Ethinyl Estradiol] results in increased expression of COX6C mRNA (PMID 17942748)
